MNXR168575: reaction in the MetaNetX namespace

Reaction: (5Z)-tetradecenoyl-CoA + (R)-carnitine = O-(5Z)-tetradecenoyl-(R)-carnitine + CoA
Mass and charge balanced.
Compounds:
- (5Z)-tetradecenoyl-CoA (MNXM1101197; chebi:84650), C35H56N7O17P3S, charge -4, SMILES CCCCCCCC/C=C\CCCC(=O)SCCNC(=O)CCNC(=O)[C@H](O)C(C)(C)COP(=O)([O-])OP(=O)([O-])OC[C@H]1O[C@@H](N2C=NC3=C2N=CN=C3N)[C@H](O)[C@@H]1OP(=O)([O-])[O-]
- (R)-carnitine (MNXM1105737; chebi:16347), C7H15NO3, charge 0, SMILES C[N+](C)(C)C[C@H](O)CC(=O)[O-]
- O-(5Z)-tetradecenoyl-(R)-carnitine (MNXM46953; chebi:84649), C21H39NO4, charge 0, SMILES CCCCCCCC/C=C\CCCC(=O)O[C@H](CC(=O)[O-])C[N+](C)(C)C
- CoA (MNXM727276; chebi:57287), C21H32N7O16P3S, charge -4, SMILES CC(C)(COP(=O)([O-])OP(=O)([O-])OC[C@H]1O[C@@H](N2C=NC3=C2N=CN=C3N)[C@H](O)[C@@H]1OP(=O)([O-])[O-])[C@@H](O)C(=O)NCCC(=O)NCCS

The same reaction in each source database:
- Rhea 44852: (5Z)-tetradecenoyl-CoA + (R)-carnitine = O-(5Z)-tetradecenoyl-(R)-carnitine + CoA
